EC 6.2.1.12: 4-coumarate--CoA ligase

Other names: 4-coumaroyl-CoA synthase; 4-coumaryl-CoA synthetase
Class: Ligases (EC 6.-.-.-) > Forming carbon-sulfur bonds (EC 6.2.-.-) > Acid--thiol ligases (EC 6.2.1.-)
Reaction catalysed:
- (E)-4-coumarate + ATP + CoA = (E)-4-coumaroyl-CoA + AMP + diphosphate
Rhea reactions: (E)-4-coumarate + ATP + CoA = (E)-4-coumaroyl-CoA + AMP + diphosphate (RHEA:19641)
Cofactors recorded on its proteins: Mg(2+) (38), K(+) (1)
Pathways recorded on its proteins:
- Phytoalexin biosynthesis; 3,4',5-trihydroxystilbene biosynthesis; 3,4',5-trihydroxystilbene from trans-4-coumarate (26)
- Phenylpropanoid metabolism; trans-cinnamate biosynthesis (2)
- Alkaloid biosynthesis; taxol biosynthesis (2)
- Secondary metabolite biosynthesis (1)

Swiss-Prot proteins (46 in 17 organisms):
- Arabidopsis thaliana (Mouse-ear cress): 4CL1 (Q42524), 4CL2 (Q9S725), 4CL3 (Q9S777), 4CL4 (Q9LU36), 4CLL1 (Q9LQ12), 4CLL2 (Q84P25), 4CLL3 (Q3E6Y4), 4CLL6 (Q84P24), 4CLL8 (Q84P26)
- Cereibacter sphaeroides (strain ATCC 17023 / DSM 158 / JCM 6121 / CCUG 31486 / LMG 2827 / NBRC 12203 / NCIMB 8253 / ATH 2.4.1.) (Rhodobacter sphaeroides): pcl (O54075)
- Dictyostelium discoideum (Social amoeba): 4cl1 (Q54P77), 4cl2 (Q54P78), 4cl3 (Q54P79)
- Glycine max (Soybean) (Glycine hispida): P31686, P31687
- Halorhodospira halophila (Ectothiorhodospira halophila): pcl (P42516)
- Humulus lupulus (European hop): CCL1 (M4ISH0)
- Narcissus pseudonarcissus (Daffodil): 4CL1 (A0A2H5AIX5), 4CL2 (A0A2H5AIY4)
- Nicotiana tabacum (Common tobacco): 4CL1 (O24145), 4CL2 (O24146)
- Oryza sativa subsp. japonica (Rice): 4CL1 (P17814), 4CL2 (Q42982), 4CL3 (Q6ETN3), 4CL4 (Q67W82), 4CL5 (Q6ZAC1), 4CLL1 (Q0DV32), 4CLL2 (Q336M7), 4CLL3 (Q6YYZ2), 4CLL4 (Q10S72), 4CLL5 (Q7F1X5), 4CLL6 (Q8RU95), 4CLL7 (Q69RG7), 4CLL8 (Q8GVF9), 4CLL9 (Q7XXL2)
- Petroselinum crispum (Parsley) (Petroselinum hortense): 4CL1 (P14912), 4CL2 (P14913)
- Petunia hybrida (Petunia): 4CL1 (I3PB37), CNL (I3PB36)
- Pinus taeda (Loblolly pine): 4CL (P41636)
- Rhodobacter capsulatus (strain ATCC BAA-309 / NBRC 16581 / SB1003): pcl (O69140)
- Solanum tuberosum (Potato): 4CL1 (P31684), 4CL2 (P31685)
- Taxus baccata (English yew): PCL (A0A0E3JHZ7)
- Taxus chinensis (Chinese yew) (Taxus wallichiana var. chinensis): PCL (A0AA38KJ08)
- Vanilla planifolia (Vanilla): 4CL (O24540)
